Anti-Tumoral Effect of Chemerin on Ovarian Cancer Cell Lines Mediated by Activation of Interferon Alpha Response
Anti-Tumoral Effect of Chemerin on Ovarian Cancer Cell Lines Mediated by Activation of Interferon Alpha Response. Meike Schmitt, et al. Cancers (Basel). 2022 Sep;14(17):4108. PMC9454566, F7

Pathway analysis of the genes being up-regulated in all chemerin (huChem-157)-treated ovarian cancer cell lines after 48 h as assessed with Affymetrix Clariom S human microarrays. All genes with elevated transcript levels (red) are type I interferon response genes, mostly induced by IFNα-triggered assembly of upstream regulator and transcription factor complex ISGF3, consisting of IRF9 and STAT1/2 (ISGF3 effects are not shown here). Also indicated is the cellular localization of the gene products. Broken arrows indicate transcriptional activation, other arrows protein interaction. The intensity of red color represents the measured grade of transcript up-regulation after chemerin treatment (Ingenuity pathway analysis (IPA) software, Qiagen).

Candidate Homo sapiens genes, from OCR of the figure and alias matching: BCL2L11, SAMD9, EPSTI1, IL12RB1, OAS1, IFIT1, BST2, TFAP2A, OAS3, CTBP2
Candidate Mus musculus genes, from OCR of the figure and alias matching: Bcl2l11, Epsti1, Il12rb1, Ifit1, Irf9, Bst2, Tfap2a, Oas3, Ctbp2
